Organism: Homo sapiens
Source: UniProt tissue, tissue

Members (9):
1. REEP1, REEP2, REEP3, REEP4, REEP5, REEP6, RTP2, RTP4, TAS2R16

Category: Circumvallate papillae